# SPATA33
Organism: Homo sapiens
Identifier: Q96N06
Protein name: Spermatogenesis-associated protein 33

Regulation collected from pathway and interaction resources:
1. STAT6 (Signal transducer and activator of transcription 6) regulates transcription of SPATA33 [PAZAR; PMID 21828071]
2. Binding partners, no direction known: PPP3CC [HINT, HuRI, IntAct; PMID 33961781, 32296183]

Intercellular roles and location: intracellular